Pathway figure: Proposed biosynthetic pathway of aurachin A-D
Paper: The Enzymology of Organic Transformations: A Survey of Name Reactions in Biological Systems**. Chia-I Lin, et al. Angew Chem Int Ed Engl. ;56(13):3446-3489. PMC5477795, F75
